LPS lipid A biosynthesis in Agrobacterium fabrum (strain C58 / ATCC 33970) (Agrobacterium tumefaciens (strain C58))

Class: Bacterial outer membrane biogenesis

Member: Bifunctional protein GlmU, gene glmU (Atu1787), UniProt Q8UEH0, EC 2.7.7.23, 2.3.1.157
  alpha-D-glucosamine 1-phosphate + acetyl-CoA = N-acetyl-alpha-D-glucosamine 1-phosphate + CoA + H(+) [RHEA:13725]
  N-acetyl-alpha-D-glucosamine 1-phosphate + UTP + H(+) = UDP-N-acetyl-alpha-D-glucosamine + diphosphate [RHEA:13509]
  Cofactors: Mg(2+)
  Location: Cytoplasm
  Evidence for the pathway: by sequence model
Member: UDP-3-O-acylglucosamine N-acyltransferase, gene lpxD (Atu1382), UniProt Q8UFL5, EC 2.3.1.191
  a UDP-3-O-[(3R)-3-hydroxyacyl]-alpha-D-glucosamine + a (3R)-hydroxyacyl-[ACP] = a UDP-2-N,3-O-bis[(3R)-3-hydroxyacyl]-alpha-D-glucosamine + holo-[ACP] + H(+) [RHEA:53836]
  Function: Catalyzes the N-acylation of UDP-3-O-acylglucosamine using 3-hydroxyacyl-ACP as the acyl donor. Is involved in the biosynthesis of lipid A, a phosphorylated glycolipid that anchors the lipopolysaccharide to the outer membrane of the cell.
  Evidence for the pathway: by sequence model
